Reaction: Alpha-Methyl-D-glucoside (MNXM1092562) [side 1] = Alpha-Methyl-D-glucoside (MNXM1092562) [side 2]
Mass and charge balanced. Transport between compartments.
Compounds:
- Alpha-Methyl-D-glucoside (MNXM1092562; biggM:amdglc)

The same reaction in each source database:
- BiGG: Alpha-Methyl-D-glucoside [cytosol] = Alpha-Methyl-D-glucoside [extracellular]
- BiGG: Alpha-Methyl-D-glucoside [model boundary] = Alpha-Methyl-D-glucoside [extracellular]

Names: 4-Hydroxy-benzyl alcohol exchange

Source identifiers: BiGG AMDGLCt, BiGG EX_amdglc_e
MetaNetX MNXR154637
